# DCANP1
Organism: Homo sapiens
Identifier: Q8TF63
Protein name: Dendritic cell nuclear protein 1

Regulation collected from pathway and interaction resources:
- E2F4 (Transcription factor E2F4) regulates transcription of DCANP1 [HTRIdb; PMID 17531812]
- Binding partners, no direction known: MDFI [HuRI, IntAct; PMID 25416956, 31515488, 32296183]

Intercellular roles and location: intracellular